Organism: Homo sapiens

Regulation collected from pathway and interaction resources:
AMELX (Amelogenin, X isoform) acts on [this gene product] [CellTalkDB, Cellinker, Fantom5, Ramilowski2015, connectomeDB2020, iTALK, talklr; PMID 20382373]
AMELY (Amelogenin, Y isoform) acts on [this gene product] [Cellinker, Fantom5, Ramilowski2015, connectomeDB2020, iTALK, talklr; PMID 20382373]
FAM3C (Protein FAM3C) acts on [this gene product] [CellTalkDB; PMID 32103204]
Signalling regulators without a cited paper, each activates [this gene product]: IL15 [Wang]
ACSS2 (Acetyl-coenzyme A synthetase, cytoplasmic) induces transcription of [this gene product] [SIGNOR; PMID 28552616]
MYC (Myc proto-oncogene protein) represses transcription of [this gene product] [RegNetwork, TFactS, TRED, DoRothEA confidence A; PMID 11085504]
TFEB (Transcription factor EB) induces transcription of [this gene product] [SIGNOR; PMID 28552616]
hsa-miR-23a-3p targets the mRNA of [this gene product] [miRTarBase; PMID 25030422]
hsa-miR-9-3p targets the mRNA of [this gene product] [ncRDeathDB; PMID 25487826]
Binding partners, no direction known: AP1M1 [HPRD, SPIKE; PMID 7569928, 16189514]; AP2M1 [HPRD, SPIKE; PMID 7569928, 16713569]

Intercellular roles and location: cell surface, extracellular, intracellular, plasma membrane, plasma membrane transmembrane, receptor, transmembrane

Target: LAMP1
Identifier: P11279
Protein name: Lysosome-associated membrane glycoprotein 1